Automatic matches of the figure's words to Homo sapiens gene names (unchecked): APC, CD80, CD86, IFNG, CD4, CR2, CAD

Caption: A) Ischemia-Reperfusion Injury. Following reperfusion the generation of reactive oxygen species (ROS) is associated with graft-derived complement production and local activation as well as directly causing endothelial damage and release of damage-associated molecular patterns (DAMPs, e.g. HMGB1). Subsequent Toll-like receptor (TLR) signaling synergizes with and amplifies complement activation yeilding C3a and C5a. These anaphylatoxins signal through their receptors on endothelial cells (among other targets) inducing chemokine release and facilitating T cell infiltration into the allograft. B) APC & Alloreactive T cells. Cognate interactions between APCs and T cells yield immune cell complement production which activates through the alternative pathway to yield C3a and C5a. The anaphylatoxins bind to their receptors on both partners to induce APC maturation, and effector T cell proliferation/expansion, survival, and differentiation. The same signals inhibit generation, stability, and function of Treg. C) Antibody-mediated allograft injury. Alloantigen-bound C3dg (a C3b cleavage product) binds to B cell-expressed complement receptor 2 (CD21) to facilitate antigen presentation to lowers the threshold for B cell activation. Donor specific antibodies that bind to endothelial cells initiate the classical pathway activation, leading to complement deposition/activation, local C3a/C5a production and MAC formation. The latter results in non-canonical NF-κB signaling that initiates a proinflammatory gene program, enhancing recruitment of allreactive T cells and development of vasculopathy. D) Chronic graft injury and fibrosis. Intra-graft complement production/activation to activation of the renin-angiotensin system and epithelial-to-mesenchymal transition. C3a/C5a produced by endothelial cells induce endothelial-to-mesenchymal transition and renal firbrosis.
Paper: Effects of complement activation on allograft injury. Joong Hyuk Sheen, et al. Curr Opin Organ Transplant. ;20(4):468-475. PMC4510836, F2
Pathway figure: Complement activation on allograft injury
